A KEGG ortholog group

Diseases
- X-linked intellectual developmental disorder (H00480)

Functional classification
- KEGG Orthology (KO) > Brite Hierarchies > Protein families: signaling and cellular processes > Domain-containing proteins not elsewhere classified
- Domain-containing proteins not elsewhere classified > Other domain-containing proteins > FERM domain-containing proteins

The ortholog described above: FERM and PDZ domain-containing protein 4
KEGG ortholog K23956
Symbol: FRMPD4

Genes in model organisms
- Homo sapiens (human): FRMPD4
- Mus musculus (house mouse): Frmpd4
- Drosophila melanogaster (fruit fly): CG42788
- Caenorhabditis elegans (nematode): frm-8
- Rattus norvegicus (rat): Frmpd4
- Danio rerio (zebrafish): frmpd4

References
- Lee HW et al. Preso, a novel PSD-95-interacting FERM and PDZ domain protein that regulates dendritic spine morphogenesis. J Neurosci 28:14546-56 (2008) doi:10.1523/JNEUROSCI.3112-08.2008
